A compound

## Properties
- Formula: C18H21N6O9P
- Exact mass: 496.1108
- Mol weight: 496.37

## Reactions
- ATP + 3-Hydroxy-4-methylanthranilate <=> Diphosphate + this compound (R11554, EC 2.7.7.97)

This compound is (3-Hydroxy-4-methylanthranilyl)adenylate.
KEGG compound C21460
Also called: 3-Hydroxy-4-methylanthraniloyl-AMP; 2-Amino-3-hydroxy-4-methylbenzoyl-AMP

## Cross-references
- PubChem: 329728083
